4'-O-Methylnorbelladine (cpd16509) in ModelSEED biochemistry

formula C16H20NO3, charge 1, mass 274.0; SMILES COc1ccc(C[NH2+]CCc2ccc(O)cc2)cc1O; InChIKey SDLILULALIDNSO-UHFFFAOYSA-O

Synonyms: 5-({[2-(4-hydroxyphenyl)ethyl]amino}methyl)-2-methoxyphenol; N-[(3-hydroxy-4-methoxyphenyl)methyl]-2-(4-hydroxyphenyl)ethan-1-aminium

KEGG C16702; MetaCyc CPD-19421; ChEBI 133993

Formed in:
- Norbelladine <=> 2 H+ + 4'-O-Methylnorbelladine (rxn12084, EC 2.1.1.-)
- S-Adenosyl-L-methionine + Norbelladine <=> S-Adenosyl-homocysteine + H+ + 4'-O-Methylnorbelladine (rxn43486, EC 2.1.1.336)
Consumed in:
- 4'-O-Methylnorbelladine <=> 2 H+ + Crinine (rxn12085)
- 4'-O-Methylnorbelladine => 2 H+ + N-Demethylnarwedine (rxn12086)
- 4'-O-Methylnorbelladine => Lycorine (rxn15737)
- O2 + 4'-O-Methylnorbelladine + Reduced flavin <=> 2 H2O + H+ + Flavin + (4aS,10bR)-noroxomaritidine (rxn43050, EC 1.14.19.50)
- O2 + 4'-O-Methylnorbelladine + Reduced flavin <=> 2 H2O + H+ + Flavin + N-Demethylnarwedine (rxn44775)
- O2 + 4'-O-Methylnorbelladine + Reduced flavin <=> 2 H2O + H+ + Flavin + noroxopluviine (rxn46057)
- O2 + 4'-O-Methylnorbelladine + Reduced flavin <=> 2 H2O + H+ + Flavin + (4aR,10bS)-noroxomaritidine (rxn47764)
- O2 + 4'-O-Methylnorbelladine + reduced [NADPH--hemoprotein reductase] <=> 2 H2O + H+ + (4aS,10bR)-noroxomaritidine + oxidized [NADPH--hemoprotein reductase] (rxn53110)
- O2 + 4'-O-Methylnorbelladine + reduced [NADPH--hemoprotein reductase] <=> 2 H2O + H+ + (4aR,10bS)-noroxomaritidine + oxidized [NADPH--hemoprotein reductase] (rxn53111)